MNXR168333: reaction in the MetaNetX namespace

Reaction: 5'-deoxyinosine + phosphate = 5-deoxy-alpha-D-ribose 1-phosphate + hypoxanthine
Mass and charge balanced.
Compounds:
- 5'-deoxyinosine (MNXM145884; chebi:82775), C10H12N4O4, charge 0, SMILES C[C@H]1O[C@@H](N2C=NC3=C2N=CN=C3O)[C@H](O)[C@@H]1O
- phosphate (MNXM9; chebi:43474), HO4P, charge -2, SMILES [H]OP(=O)([O-])[O-]
- 5-deoxy-alpha-D-ribose 1-phosphate (MNXM5554; chebi:58749), C5H9O7P, charge -2, SMILES C[C@H]1O[C@H](OP(=O)([O-])[O-])[C@H](O)[C@@H]1O
- hypoxanthine (MNXM732487; chebi:17368), C5H4N4O, charge 0, SMILES O=C1NC=NC2=C1NC=N2

The same reaction in each source database:
- Rhea 43376: 5'-deoxyinosine + phosphate = 5-deoxy-alpha-D-ribose 1-phosphate + hypoxanthine
